Curated chemical-gene interactions, Comparative Toxicogenomics Database
Organism: Danio rerio

The compound results in increased expression of mRNA:
- cyp1a (PMID 28186253)

The compound results in increased expression of protein:
- cyp1a (PMID 29094189)

Effects on cell and tissue processes:
- [the compound affects larval behavior] which affects chemosensory behavior (PMID 29094189)
- the compound affects larval behavior (PMID 29094189)
- [the compound affects larval behavior] which affects optomotor response (PMID 29094189)

Compound: 2-nitrofluoranthene (MeSH C049030)
